Organism: Homo sapiens (Human)

Sub-pathway: (S)-lactate from pyruvate
Step 1 of 1: L-lactate dehydrogenase A chain, gene LDHA, UniProt P00338, EC 1.1.1.27, 1.1.1.-
  (S)-lactate + NAD(+) <=> pyruvate + NADH + H(+) [RHEA:23444] PMID:11276087, PMID:35646544
  2-oxoglutarate + NADH + H(+) => (S)-2-hydroxyglutarate + NAD(+) [RHEA:57172] PMID:28263965
  Regulation: Fermentation of pyruvate to lactate is inhibited when bound to folliculin FLCN, perhaps partly by FLCN preventing binding of cofactor NADH (PubMed:34381247).
  Location: Cytoplasm
  Function: Interconverts simultaneously and stereospecifically pyruvate and lactate with concomitant interconversion of NADH and NAD(+) (PubMed:11276087). Can also use 2-oxoglutarate as substrate and catalyze the reduction of 2-oxoglutarate to L-2-hydroxyglutarate (PubMed:28263965).
  Evidence for the pathway: curator inference (PMID:11276087)
Step 1 of 1: L-lactate dehydrogenase A-like 6A, gene LDHAL6A, UniProt Q6ZMR3, EC 1.1.1.27
  (S)-lactate + NAD(+) <=> pyruvate + NADH + H(+) [RHEA:23444] PMID:18351441
  Location: Cytoplasm
Step 1 of 1: L-lactate dehydrogenase A-like 6B, gene LDHAL6B, UniProt Q9BYZ2, EC 1.1.1.27
  (S)-lactate + NAD(+) = pyruvate + NADH + H(+) [RHEA:23444]
  Function: Catalyzes the interconversion of L-lactate and pyruvate with nicotinamide adenine dinucleotide NAD(+) as a coenzyme.
Step 1 of 1: L-lactate dehydrogenase B chain, gene LDHB, UniProt P07195, EC 1.1.1.27
  (S)-lactate + NAD(+) <=> pyruvate + NADH + H(+) [RHEA:23444] PMID:11276087, PMID:27618187, PMID:35646544
  Location: Cytoplasm. Mitochondrion inner membrane; Peripheral membrane protein
  Evidence for the pathway: curator inference (PMID:27618187)
Step 1 of 1: L-lactate dehydrogenase C chain, gene LDHC, UniProt P07864, EC 1.1.1.27, 1.1.1.-
  pyruvate + NADH + H(+) => (S)-lactate + NAD(+) [RHEA:23444] PMID:35646544
  2-oxoglutarate + NADH + H(+) => (S)-2-hydroxyglutarate + NAD(+) [RHEA:57172]
  Location: Cytoplasm. Cell projection, cilium, flagellum
  Function: Interconverts simultaneously and stereospecifically pyruvate and L-lactate with concomitant interconversion of NADH and NAD(+) (PubMed:35646544). Predominant lactate dehydrogenase isozyme in spermatozoa and spermatogenic cells, where it is required for glycolytic ATP production, sperm motility, capacitation and fertilization (By similarity). Also acts as a regulator of chromatin during late stage of spermatogenesis by acting as a 2-oxoglutarate reductase: translocates into the nucleus and catalyzes the reduction of 2-oxoglutarate to L-2-hydroxyglutarate, thereby regulating centromere condensation and heterochromatin organization (By similarity).

Pathway: pyruvate fermentation to lactate (fermentation) in Homo sapiens (Human).
